Caption: Flavonoid Biosynthetic Pathway Indicating Cloned Loci (I, T, Wp, and W3) Influencing Flower, Hypocotyl, Pubescence, and Seed Coat Color in G. max.Enzymes are indicated in uppercase letters. PAL, Phe ammonia-lyase; C4H, cinnamate 4-hydroxylase; 4CL, 4-coumarate:CoA ligase; CHS, chalcone synthase; CHI, chalcone isomerase; IFS, isoflavone synthase; F3′H, flavonoid 3′-hydroxylase; F3′, 5′H, flavonoid 3′,5′-hydroxylase; F3H, flavanone 3-hydroxylase; DFR, dihydroflavonol-4-reductase; ANS, anthocyanidin synthase (also called LDOX for leucoanthocyanidin dioxygenase); UFGT, UDP-flavonoid glucosyltransferase.
Paper: The wp Mutation of Glycine max Carries a Gene-Fragment-Rich Transposon of the CACTA Superfamily. Gracia Zabala, et al. Plant Cell. 2005 Oct;17(10):2619-2632. PMC1242261, F1
Pathway figure: Flavonoid Biosynthetic Pathway Indicating Cloned Loci (I, T, Wp, and W3) Influencing Flower, Hypocotyl, Pubescence, and Seed Coat Color in G
